Neurodegenerative diseases and widespread aggregation are associated with supersaturated proteins
Neurodegenerative diseases and widespread aggregation are associated with supersaturated proteins. Prajwal Ciryam, et al. Cell Rep. ;5(3):10.1016/j.celrep.2013.09.043. PMC3883113, Figure 6

The KEGG pathway for Alzheimer’s disease (Kanehisa et al.) is curated from the literature and includes many proteins not directly associated with the disruption of the homeostasis of the Aβ peptide. Those proteins that are part of the overlap (see ) of the Alzheimer’s, Parkinson’s, and Huntington’s disease pathways are shown in bold. Approximately 65% of proteins in the Alzheimer’s pathway have high σu scores. Colors are assigned based on the division of the σu database into deciles from low (green) to high (red).

Text mining of the figure suggests these Homo sapiens genes: APP, NCSTN, IDE, LPL, APOE, BAD, CASP8, BID, FADD, FAS, CASP9, CASP3, APAF1, SNCA, OCA2, CASP12, ATF6, TNF, CDK5, GSK3B, CASP7
